Lipopolysaccharide biosynthesis in Rhodospirillum rubrum (strain ATCC 11170 / ATH 1.1.1 / DSM 467 / LMG 4362 / NCIMB 8255 / S1)

Class: Bacterial outer membrane biogenesis

Member: 3-deoxy-manno-octulosonate cytidylyltransferase, gene kdsB (Rru_A3163), UniProt Q2RPI7, EC 2.7.7.38
  3-deoxy-alpha-D-manno-oct-2-ulosonate + CTP = CMP-3-deoxy-beta-D-manno-octulosonate + diphosphate [RHEA:23448]
  Location: Cytoplasm
  Evidence for the pathway: by sequence model
